Curated chemical-gene interactions, Comparative Toxicogenomics Database
Organism: Mus musculus

The compound results in increased expression of mRNA:
- Gsta4, Gstm1, Gstm2, Gstm3, Gstm4 (PMID 18723825)
- Ugt1a6a, Ugt1a9, Ugt2b35, Ugt2b36 (PMID 19144771)
- Aldh1a1, Aldh1a7 (PMID 17998271)
- Abcc3 (PMID 15833929)
- Ces2a (PMID 22429928)
- Cyp2b10 (PMID 15919853)
- Cyp3a11 (PMID 17627975)
- Nqo1 (PMID 17353348)

The compound results in decreased expression of mRNA:
- Pon1, Pon2, Pon3 (PMID 22653878)
- Ugt2a3, Ugt3a1, Ugt3a2 (PMID 19144771)
- Aadac, Ces1f (PMID 22429928)
- Aldh8a1 (PMID 17998271)
- Cyp2e1 (PMID 33007364)
- Cyp4a14 (PMID 17627975)
- Slco1a1 (PMID 15919853)

The compound results in decreased expression of protein:
- Fasn (PMID 22138249)

Interactions in context:
- [the compound results in increased activity of NR1I3 protein] which results in increased expression of ABCC3 mRNA (PMID 15833929)
- the compound inhibits the reaction [AQP4 protein affects the susceptibility to 1-Methyl-4-phenylpyridinium] (PMID 20615459)
- the compound inhibits the reaction [AQP4 protein affects the susceptibility to Ethanol] (PMID 20615459)
- the compound inhibits the reaction [AQP4 protein affects the susceptibility to Lipopolysaccharides] (PMID 20615459)
- the compound inhibits the reaction [[ethylene dichloride co-treated with Ethanol] results in increased expression of CASP1 protein] (PMID 37150348)
- the compound inhibits the reaction [Ethanol results in increased expression of CCN2 mRNA] (PMID 19280452)
- the compound inhibits the reaction [Ethanol results in increased expression of CCN2 protein] (PMID 19280452)
- the compound inhibits the reaction [Valproic Acid results in increased expression of CD36 mRNA] (PMID 33007364)
- the compound inhibits the reaction [Valproic Acid results in increased expression of CD36 protein] (PMID 33007364)
- the compound inhibits the reaction [[ethylene dichloride co-treated with Ethanol] results in increased expression of CYBB protein] (PMID 37150348)
- NR1I3 protein promotes the reaction [the compound results in increased expression of CYP2B10 mRNA] (PMID 17353348)
- the compound inhibits the reaction [cyanoginosin LR results in increased expression of CYP2E1 mRNA] (PMID 21684301)
- the compound inhibits the reaction [Ethanol results in increased expression of CYP2E1 protein] (PMID 22138249)
- the compound inhibits the reaction [[ethylene dichloride co-treated with Ethanol] results in increased expression of CYP2E1 protein] (PMID 37150348)
- the compound inhibits the reaction [ethylene dichloride results in increased expression of CYP2E1 protein] (PMID 27301210)
- the compound inhibits the reaction [Valproic Acid results in increased expression of and results in decreased activity of CYP2E1 protein] (PMID 33007364)
- the compound inhibits the reaction [Valproic Acid results in increased expression of CYP2E1 mRNA] (PMID 33007364)
- the compound results in decreased expression of and results in decreased activity of CYP2E1 protein (PMID 33007364)
- the compound inhibits the reaction [Valproic Acid results in increased expression of DGAT2 mRNA] (PMID 33007364)
- the compound inhibits the reaction [Valproic Acid results in increased expression of DGAT2 protein] (PMID 33007364)
- the compound inhibits the reaction [[ethylene dichloride co-treated with Ethanol] results in increased expression of GCLC protein] (PMID 37150348)
- the compound inhibits the reaction [[Ethanol co-treated with ethylene dichloride] results in increased expression of HMOX1 protein] (PMID 37150348)
- the compound inhibits the reaction [[ethylene dichloride co-treated with Ethanol] results in increased expression of IL18 protein] (PMID 37150348)
- the compound inhibits the reaction [[ethylene dichloride co-treated with Ethanol] results in increased expression of IL1B protein] (PMID 37150348)
- the compound inhibits the reaction [Trichloroethylene results in decreased expression of IL4 protein] (PMID 10774820)
- the compound inhibits the reaction [[ethylene dichloride co-treated with Ethanol] results in increased expression of IL6 protein] (PMID 37150348)
- the compound inhibits the reaction [[ethylene dichloride co-treated with Ethanol] results in increased expression of NFE2L2 protein] (PMID 37150348)
- NFE2L2 protein promotes the reaction [the compound results in increased expression of NQO1 mRNA] (PMID 17353348)
- the compound inhibits the reaction [[ethylene dichloride co-treated with Ethanol] results in increased expression of NLRP3 protein] (PMID 37150348)
- the compound inhibits the reaction [[ethylene dichloride co-treated with Ethanol] results in increased expression of NOS2 protein] (PMID 37150348)
- the compound inhibits the reaction [[ethylene dichloride co-treated with Ethanol] results in increased expression of NOX4 protein] (PMID 37150348)
- the compound binds to and results in increased activity of NR1I3 protein (PMID 15919853)
- the compound inhibits the reaction [[ethylene dichloride co-treated with Ethanol] results in increased expression of NR3C1 protein] (PMID 37150348)
- the compound inhibits the reaction [Benzoyl Peroxide results in increased activity of ODC1 protein] (PMID 2105358)
- the compound inhibits the reaction [Ethanol results in decreased expression of PPARA protein] (PMID 22138249)
- the compound inhibits the reaction [[ethylene dichloride co-treated with Ethanol] results in increased expression of PYCARD protein] (PMID 37150348)
- the compound inhibits the reaction [Ethanol results in increased expression of SREBF1 protein] (PMID 22138249)
- the compound inhibits the reaction [[ethylene dichloride co-treated with Ethanol] results in increased expression of TNF protein] (PMID 37150348)
- the compound inhibits the reaction [[ethylene dichloride co-treated with Ethanol] results in increased expression of TXNIP protein] (PMID 37150348)

Effects on cell and tissue processes:
- the compound inhibits the reaction [[Valproic Acid affects cholesterol metabolic process] which results in increased abundance of Cholesterol], in Liver (PMID 33007364)
- the compound inhibits the reaction [[Valproic Acid affects glutathione metabolic process] which results in decreased abundance of Glutathione], in Liver (PMID 33007364)
- the compound inhibits the reaction [[Valproic Acid affects lipid catabolic process] which results in increased abundance of 4-hydroxy-2-nonenal], in Liver (PMID 33007364)
- the compound inhibits the reaction [[Valproic Acid affects lipid catabolic process] which results in increased abundance of Malondialdehyde], in Liver (PMID 33007364)
- the compound inhibits the reaction [[Valproic Acid affects triglyceride metabolic process] which results in increased abundance of Triglycerides], in Liver (PMID 33007364)

Compound: allyl sulfide (MeSH C038491)
